Type: chemical
Organism: Homo sapiens

Targets:
1. [this chemical] down-regulates the activity of TUBA1A by chemical inhibition. PMID 15579115
2. [this chemical] down-regulates the activity of TUBB by chemical inhibition. PMID 15579115
3. [this chemical] down-regulates the activity of TUBD1 by chemical inhibition. PMID 15579115
4. [this chemical] down-regulates the activity of TUBE1 by chemical inhibition. PMID 15579115
5. [this chemical] down-regulates the activity of TUBG1 by chemical inhibition. PMID 15579115
6. [this chemical] down-regulates the activity of Tubulin (protein family) by chemical inhibition. PMID 15579115

Regulator: vincaleukoblastine sulfate
Identifier: CHEBI:9984